Diethylstilbestrol
Mus musculus, Comparative Toxicogenomics Database, MeSH D004054

Diethylstilbestrol results in increased expression of mRNA:
- Acss1, Aktip, Alcam, Aldoa, Alpl, Ank, Anxa3, Aoc1, Arg1, Arpc1b, Ass1, Atp6v1a, Atp6v1b2, Bhlhe40, Bsg, C1qa, Capg, Capn5, Ca2, Cd14, Cd24a, Cd55b, Cd68, Cdcp1, Ceacam1, Cebpb, Cela1, Cfi, Cftr, Ckmt1, Clu, Cndp2, Col6a3, Cp, Cstb, Ctsa, Ctsb, Ctsc, Ctsh, Ctsl, Cyb561, Ddit4, Elf3, Eno1, Epcam, Erbb3, Ezr, Fam20c, Fam3d, Fcgbp, Fut2, Fxyd3, Gadd45a, Gbp2, Glb1, Gng5, Golm1, Gsr, Gsto1, Gstt2, Gusb, Hoxb6, Hsd17b11, Ier3, Ifi202b, Ifit1, Ifit3, Inhbb, Irf7, Isg15, Jak3, Kcnn4, Krt19, Krt8, Lamb3, Lamc2, Lcn2, Lgals3, Lgals3bp, Lrg1, Lsr, Ltf, Ly6a, Ly6e, Man2b1, Mgst3, Mknk2, Mmp7, Myb, Myh14, Myo1d, Nfkbiz, Nherf1, Padi1, Padi2, Pafah1b3, Pepd, Pglyrp1, Pigr, Pkp2, Prom1, Psmb10, Psmb8, Qsox1, Rasa4, Reep5, Sat1, Scarb2, Shisa5, Skap2, Slc39a4, Slc39a8, Slc44a4, Spp1, Spsb1, Sptlc2, Stard3, Stat3, Tacstd2, Trp53inp2, Ubl3, Uox, Wfdc2, Xdh (PMID 15289156)
- Acox1, Acp5, Aldh2, Apoe, B2m, Bag1, Blnk, Bnip3, Capn2, Casp1, Ccl11, Ccl19, Ccl21b, Ccl5, Ccl8, Ccl9, Ccnd1, Ccr2, Cd151, Cd36, Cd38, Cd52, Cd53, Cd72, Cd74, Cd81, Cdkn1c, Comt, Csf1r, Ctla2a, Cxcl9, Cxcr6, Cyp1b1, Cyp2e1, Dusp1, Evi2a, Fcer1g, Fcgr2b, Fcgr3, Fcgrt, Gpx1, Gpx3, Gstm1, H2-Aa, H2-Ab1, H2-DMa, H2-Eb1, H2-K1, Hck, Hspa9, Icam1, Ifi204, Il10rb, Il15ra, Il7r, Irf4, Jchain, Klf2, Ltbr, Ly6c1, Lyz2, Mapkapk2, Mt1, Nampt, Pf4, Sod2, Stat1, Tgfbr2, Tyrobp, Ubc, Vcam1, Vim, Zfp36l1 (PMID 21041162)
- Ambp, Bcat1, Elf5, Endou, Fabp5, Fdps, Fgfbp1, Flg, Fmo1, Glrx, Hspa1l, Igfbp2, Il1a, Il1r2, Il36rn, Klk8, Krt1, Krt10, Krt13, Krt16, Krt4, Krt6a, Krt6b, Loricrin, Mafb, Muc1, Mxd1, Nid2, Rptn, Serpinb2, Serpinb3a, Serpinb5, Sfn, Slpi, Sprr1a, Sprr1b, SPRR2A, Sprr2b, Sprr2c-ps, Sprr2d, Sprr2e, Sprr2g, Sprr2h, Sprr2i, Sprr2j-ps, Sprr2k, Sprr3, Wfdc12 (PMID 15171707)
- Akirin1, Btbd10, C2cd2l, Cdc42se1, Chst8, Crispld2, Dennd2a, Eif2s2, Etf1, Naip1, Nup50, Pde12, Ppp1r15b, Ppp4r1, Prrx2, Mak16, Rrp1b, Slc7a6, Synpo, Tmem183a, Ube2f, Utp6 (PMID 25575267)
- Cdh16, Cfb, Clca1, Cpm, Cst3, Cxcl14, Hmga1, Mgp, Msx2, Scx, Sfrp4, Six1, Tspan8 (PMID 17394237)
- Adprh, Agtrap, Cd9, Ctnnb1, Ctnnd1, Cyp11a1, Nucks1, Pccb, Phgdh, Pld3, Prkcsh, Siva1 (PMID 14648872)
- Bad, Bax, Casp8, Cdkn1a, Ei24, Fasl, Mdm2, Nfkb1, Rb1, Tnfsf10, Trp53 (PMID 15545218)
- Ckb, Dda1, Egr1, Gas6, Gja1, Gspt1, Mad2l1, Map2k1, Prkcb, Sh3gl3, Slc41a1 (PMID 16636312)
- Aqp3, Frzb, Jak2, Klf4, Krt85, Stat5a (PMID 15591538)
- Cldn7, Fbln2, Hsph1, Mapre1, Nrp1, Sprr2f (PMID 14664709)
- Map3k1, Qars1, Rrn3, Tia1, Trib3, Xrcc5 (PMID 22467019)
- Cd70, Tnfrsf25, Tnfrsf9, Tnfsf14, Tnfsf9 (PMID 16510352)
- Cebpa, Fabp4, Lpl, Pparg, Srebf1 (PMID 22710028)
- Akap12, Ap2b1, Aurka, Dnah8 (PMID 15149470)
- Cyp19a1, Esr2, Nr5a1, Nr5a2 (PMID 22100434)
- Dnmt1, Dnmt3a, Dnmt3b, Sp1 (PMID 16714842)
- AKR1C3, Bhmt, Inmt (PMID 19665456)
- C3, Gjb2 (PMID 12370124)
- Col1a1, Col1a2 (PMID 16086434)
- Cyp2a4, Tff1 (PMID 16452187)
- Esr1, Wnt5a (PMID 15070830)
- Hdac2, Mbd2 (PMID 24316720)
- Hoxa10, Hoxa9 (PMID 16632680)
- Wnt4, Wnt7b (PMID 22445810)
- Bcl2 (PMID 17943652)
- Becn1 (PMID 30153466)
- Egf (PMID 11011959)
- Ezh2 (PMID 21761357)
- Fgf8 (PMID 29990529)
- Fos (PMID 14502647)
- Igf1 (PMID 10965916)
- Naip2 (PMID 17901126)
- Prl (PMID 15470002)
- Prl2c2 (PMID 14514435)
- Rbp2 (PMID 14963765)
- Rnf4 (PMID 14749358)
- Tgfa (PMID 15336711)
- Ugt2b1 (PMID 20163289)

Diethylstilbestrol results in decreased expression of mRNA:
- Alyref, Bcl6, Btg1, Casp2, Casp3, Ccl25, Ccna2, Ccnd3, Ccne1, Ccr9, Cct8, Cd1d1, Cd24a, Cd27, Cd28, Cd3d, Cd3e, Cd3g, Cd4, Cd5, Cd6, Cd8a, Cd8b1, Cdk2, Cdk4, Cdkn2d, Csk, Cxcr4, Dntt, Egr1, Egr2, G3bp1, Gata3, Gfi1, Gimap1, Gpi1, Gzma, Ifngr1, Il16, Irag2, Itk, Klf13, Lat, Lck, Lef1, Ly6d, Ly6e, Mapk1, Mcl1, Mcm5, Mdm2, Myc, Nfatc3, Nktr, Notch1, Pcna, Ptcra, Ptprc, Rad51, Rag1, Rrm1, Satb1, Selplg, Sit1, Socs1, Stat5b, Stk4, Tcf7, Thy1, Traf6, Tubb2b, Was, Xrcc6, Zap70 (PMID 21041162)
- Actb, Adcy6, Adh1, Ahr, Akap8l, Apoe, Arhgdib, C1qa, Ccnd1, Cd14, Cd200, Cxcl5, Cyp2f2, D17H6S56E-5, Dusp6, Entpd2, Fmod, Fos, Gtf2i, H2-D1, H2-K1, H2-Q2, H2-Q4, Hdc, Igf1r, Igfbp3, Krt18, Krt8, Lmo4, Med24, Mfge8, Mxd4, Nedd4l, Pdgfa, Pglyrp1, Pigr, Prom1, Rab4a, Rida, Runx1, S100a8, Six1, Socs2, Spred2, Tbc1d1, Tcf3, Tgtp1, Vnn1, Wfdc2, Zbtb14 (PMID 15171707)
- Aard, Angptl7, Atp1b1, Calb1, Coch, Emb, Erdr1x, Fxyd4, Gsto1, Krt23, Maob, S100g, Slc39a4, Tfcp2l1, Tgfb1, Tnnt2, Vit, Wfdc1 (PMID 17394237)
- Acrbp, Akap17b, Amer1, Qtgal, Bmf, Cd99l2, Cnrip1, Dtx4, Ip6k2, Lpar4, Lsm10, Mir99ahg, Pik3ip1, Polg2, Sirt3, Thra, Zfp688 (PMID 25575267)
- Adra2c, Bex4, Cldn5, Cpxm2, Gli1, Hoxd8, Kctd12, Lsp1, Ltbp4, Maoa, Slc29a1, Tcf21, Tgfbi, Zeb1 (PMID 15289156)
- Cadm1, Dffb, Fadd, Gas1, Hipk2, Kdm8, Pim2, Slk, Smo, Tnfrsf21, Vcp (PMID 22467019)
- Acta1, Cmtm3, Fmo1, Frat2, Sdf2 (PMID 16636312)
- Cdc25c, Kitl, Meox2, Ptn, Zfp93 (PMID 15591538)
- Ca2, Fcgr1, Map4k1, Tmsb10 (PMID 14648872)
- Cuzd1, Serpina1f, Wfdc16 (PMID 16707773)
- Cyp26a1, Tbx6, Wnt3a (PMID 29990529)
- Esrra, Esrrb, Esrrg (PMID 22710028)
- Ar, Esr1 (PMID 14871586)
- Bcl2, Bcl2l1 (PMID 15545218)
- Cyp11a1, Lhb (PMID 22100434)
- Dcn, Pten (PMID 16804899)
- Gata4, Id2 (PMID 21922642)
- Hoxa10, Hoxa11 (PMID 15458790)
- Inhba, Inhbb (PMID 17255206)
- Btg2 (PMID 21382384)
- Cldn3 (PMID 15149470)
- Clu (PMID 12370124)
- Jun (PMID 17943652)
- Mir30a (PMID 30153466)
- Msx2 (PMID 16513791)
- Star (PMID 15196701)
- Svs4 (PMID 22275727)
- Wnt11 (PMID 22445810)
- Wnt7a (PMID 15070830)

Diethylstilbestrol results in increased expression of protein:
- Ccl2, Cd86, Il1a, Il6, Tnf (PMID 15794588)
- Cebpa, Pparg, Srebf1 (PMID 22710028)
- Esr2, Mki67, Pou1f1 (PMID 16468032)
- C3, Ltf (PMID 11390168)
- Col1a1, Col1a2 (PMID 16086434)
- Esr1, Fos (PMID 15082075)
- Hsp90b1, Hspa1a (PMID 12460799)
- Becn1 (PMID 30153466)
- Ezh2 (PMID 21761357)
- Fshb (PMID 17255206)
- Ighm (PMID 15166399)
- Nherf1 (PMID 22434383)
- Nr2f2 (PMID 22615892)
- Pcna (PMID 10965916)
- Prl (PMID 15470002)
- Trp53 (PMID 9667752)
- Wnt4 (PMID 22445810)

Diethylstilbestrol results in decreased expression of protein:
- Esr1, Fos, Ltf, Pcna (PMID 15082075)
- Ep300, Ncoa2 (PMID 15019724)
- Fshb, Lhb (PMID 16468032)
- Ar (PMID 15458790)
- Cttn (PMID 16819149)
- Cyp11a1 (PMID 22100434)
- Inhba (PMID 17255206)
- Star (PMID 15196701)
- Svs4 (PMID 22275727)

Diethylstilbestrol affects the expression of mRNA:
- Bub1b, Csnk2a2, Dedd, Ercc5, Fermt2 (PMID 15721199)
- Cyp17a1 (PMID 15196701)
- Hoxa11 (PMID 16632680)
- Ifng (PMID 14636701)
- Wnt4 (PMID 15070830)

Diethylstilbestrol results in increased phosphorylation of protein:
- Akt1, Igf1r (PMID 15171707)
- Mapk1, Mapk3 (PMID 28849599)

Diethylstilbestrol results in decreased methylation of promoter:
- Becn1 (PMID 30153466)
- Hmgn5 (PMID 22109888)
- Ltf (PMID 9331098)

Diethylstilbestrol results in increased activity of protein:
- Camk2a (PMID 17184923)
- Esr1 (PMID 26944108)
- Pparg (PMID 22710028)

Diethylstilbestrol results in decreased activity of protein:
- Cftr (PMID 10991979)
- Esrrb (PMID 11297507)
- Nat2 (PMID 18280460)

Diethylstilbestrol results in decreased methylation of gene:
- Ifih1, Mob3c, Zfp648 (PMID 16714842)

Diethylstilbestrol binds to protein:
- Esr1 (PMID 11162928)
- Esr2 (PMID 19913605)

Diethylstilbestrol affects the methylation of promoter:
- Ltf, Svs4 (PMID 24316720)

Diethylstilbestrol results in increased expression of protein modified form:
- Camk2b (PMID 20433902)

Diethylstilbestrol results in increased expression of mRNA alternative form:
- Clec2g (PMID 16460835)

Diethylstilbestrol affects the expression of protein:
- Cyp17a1 (PMID 15196701)

Diethylstilbestrol affects the activity of protein:
- Esr1 (PMID 16468032)

Diethylstilbestrol results in increased expression of protein alternative form:
- Esr2 (PMID 27634370)

Diethylstilbestrol results in decreased methylation of exon:
- Fos (PMID 14502647)

Diethylstilbestrol results in decreased secretion of protein:
- Lep (PMID 25111128)

Diethylstilbestrol results in increased expression of:
- Ltf (PMID 22275727)

Diethylstilbestrol affects the mutagenesis of gene:
- Mdm2 (PMID 7916985)

Diethylstilbestrol results in decreased expression of:
- Prkca (PMID 17943652)

Diethylstilbestrol results in decreased phosphorylation of protein:
- Smad2 (PMID 17255206)

Interactions in context:
- [Diethylstilbestrol co-treated with sodium arsenite] results in increased expression of AFP mRNA (PMID 19665456)
- [sodium arsenite co-treated with Diethylstilbestrol] results in increased expression of AGR2 mRNA (PMID 19665456)
- sodium arsenite promotes the reaction [Diethylstilbestrol results in increased expression of AKR1C3 mRNA] (PMID 19665456)
- ESR1 protein affects the reaction [Diethylstilbestrol results in decreased expression of AR protein] (PMID 15458790)
- Diethylstilbestrol inhibits the reaction [Potassium results in increased expression of BDNF mRNA] (PMID 15527870)
- [Permethrin co-treated with DDT co-treated with Diethylstilbestrol] inhibits the reaction [Potassium results in increased expression of BDNF mRNA] (PMID 15527870)
- Diethylstilbestrol affects the reaction [MIR30A mRNA affects the expression of BECN1 mRNA] (PMID 30153466)
- Diethylstilbestrol affects the reaction [MIR30A mRNA affects the expression of BECN1 protein] (PMID 30153466)
- sodium arsenite promotes the reaction [Diethylstilbestrol results in increased expression of BHMT mRNA] (PMID 19665456)
- Diethylstilbestrol promotes the reaction [CAMK2A protein results in increased phosphorylation of CAMK2A protein] (PMID 17184923)
- 2-chloro-5-nitrobenzanilide inhibits the reaction [Diethylstilbestrol results in increased expression of CEBPA protein] (PMID 22710028)
- [Diethylstilbestrol co-treated with sodium arsenite] results in increased expression of CYP2A4 mRNA (PMID 16452187)
- sodium arsenite promotes the reaction [Diethylstilbestrol results in increased expression of CYP2A4 mRNA] (PMID 19665456)
- Diethylstilbestrol binds to and affects the folding of ESR1 protein mutant form (PMID 27721470)
- Diethylstilbestrol binds to and results in increased activity of ESR1 protein (PMID 15465114)
- [Diethylstilbestrol co-treated with sodium arsenite] results in increased expression of ESR1 protein (PMID 16452187)
- ESR1 mutant form inhibits the reaction [Diethylstilbestrol affects the methylation of LTF promoter] (PMID 24316720)
- ESR1 mutant form inhibits the reaction [Diethylstilbestrol affects the methylation of SVS4 promoter] (PMID 24316720)
- ESR1 protein affects the reaction [Diethylstilbestrol results in decreased expression of HOXA10 mRNA] (PMID 15458790)
- ESR1 protein affects the reaction [Diethylstilbestrol results in decreased expression of HOXA11 mRNA] (PMID 15458790)
- ESR1 protein affects the reaction [Diethylstilbestrol results in decreased expression of SVS4 mRNA] (PMID 22275727)
- ESR1 protein affects the reaction [Diethylstilbestrol results in decreased expression of SVS4 protein] (PMID 22275727)
- ESR1 protein affects the reaction [Diethylstilbestrol results in decreased expression of WNT7A mRNA] (PMID 15458790)
- ESR1 protein affects the reaction [Diethylstilbestrol results in increased expression of LTF] (PMID 22275727)
- ESR1 protein affects the susceptibility to Diethylstilbestrol (PMID 15458790, 22275727, 24316720)
- ESR1 protein mutant form results in increased susceptibility to Diethylstilbestrol (PMID 22989549)
- ESR1 protein promotes the reaction [Diethylstilbestrol results in increased phosphorylation of and results in increased activity of IGF1R protein] (PMID 10965916)
- ESR1 results in increased susceptibility to Diethylstilbestrol (PMID 9290700)
- Fulvestrant inhibits the reaction [Diethylstilbestrol results in increased activity of ESR1 protein] (PMID 26944108)
- [[INS protein co-treated with 1-Methyl-3-isobutylxanthine co-treated with Dexamethasone] co-treated with Diethylstilbestrol] results in decreased activity of ESR1 protein (PMID 26944108)
- [sodium arsenite co-treated with Diethylstilbestrol] results in increased expression of ESR1 mRNA (PMID 19665456)
- [sodium arsenite co-treated with Diethylstilbestrol] results in increased expression of ESR1 protein (PMID 16712894)
- Diethylstilbestrol binds to and results in increased activity of ESR2 protein (PMID 15465114)
- ESR2 protein affects the reaction [Diethylstilbestrol results in decreased expression of SVS4 mRNA] (PMID 22275727)
- ESR2 protein alternative form inhibits the reaction [Diethylstilbestrol results in increased expression of ESR2 protein] (PMID 27634370)
- [[INS protein co-treated with 1-Methyl-3-isobutylxanthine co-treated with Dexamethasone] co-treated with Diethylstilbestrol] results in decreased activity of ESR2 protein (PMID 26944108)
- Diethylstilbestrol binds to and results in decreased activity of ESRRG protein (PMID 15161930)
- Diethylstilbestrol binds to and results in increased activity of ESRRG protein (PMID 12579585)
- [Troglitazone co-treated with Diethylstilbestrol] results in increased expression of FAS protein (PMID 22710028)
- Diethylstilbestrol inhibits the reaction [Potassium results in increased expression of FOS mRNA] (PMID 15527870)
- [Permethrin co-treated with DDT co-treated with Diethylstilbestrol] inhibits the reaction [Potassium results in increased expression of FOS mRNA] (PMID 15527870)
- [Diethylstilbestrol results in decreased methylation of HMGN5 promoter] which results in increased expression of HMGN5 (PMID 22109888)
- Diethylstilbestrol inhibits the reaction [Vitamin A results in increased expression of HOXA1 mRNA] (PMID 23696197)
- WNT5A protein affects the reaction [Diethylstilbestrol results in decreased expression of HOXA10 mRNA] (PMID 15073149)
- WNT7A protein affects the reaction [Diethylstilbestrol results in decreased expression of HOXA10 mRNA] (PMID 15070830)
- WNT5A protein affects the reaction [Diethylstilbestrol results in decreased expression of HOXA11 mRNA] (PMID 15073149)
- WNT7A protein affects the reaction [Diethylstilbestrol results in decreased expression of HOXA11 mRNA] (PMID 15070830)
- Diethylstilbestrol results in increased phosphorylation of and results in increased activity of IGF1R protein (PMID 10965916)
- [Diethylstilbestrol co-treated with sodium arsenite] results in increased expression of IGF2 mRNA (PMID 19665456)
- [Diethylstilbestrol co-treated with sodium arsenite] results in increased expression of IGFBP1 mRNA (PMID 19665456)
- sodium arsenite promotes the reaction [Diethylstilbestrol results in increased expression of INMT mRNA] (PMID 19665456)
- Diethylstilbestrol inhibits the reaction [[INS protein co-treated with 1-Methyl-3-isobutylxanthine co-treated with Dexamethasone] results in increased activity of PPARG protein] (PMID 26944108)
- Diethylstilbestrol promotes the reaction [Dietary Fats results in increased expression of INS1 protein] (PMID 23493373)
- Diethylstilbestrol inhibits the reaction [Dietary Fats results in increased expression of LEP protein] (PMID 23493373)
- [Troglitazone co-treated with Diethylstilbestrol] results in increased expression of LPL protein (PMID 22710028)
- [Diethylstilbestrol co-treated with sodium arsenite] results in increased expression of LTF mRNA (PMID 16452187)
- Fulvestrant inhibits the reaction [Diethylstilbestrol results in increased phosphorylation of MAPK1 protein] (PMID 28849599)
- Fulvestrant inhibits the reaction [Diethylstilbestrol results in increased phosphorylation of MAPK3 protein] (PMID 28849599)
- Diethylstilbestrol results in increased phosphorylation of and results in increased activity of MAPK8 protein (PMID 15171707)
- MLH1 gene mutant form affects the susceptibility to Diethylstilbestrol (PMID 15700306)
- MSX2 affects the susceptibility to Diethylstilbestrol (PMID 15591538)
- MSX2 protein results in decreased susceptibility to Diethylstilbestrol (PMID 16513791)
- [Diethylstilbestrol results in increased expression of NR2F2 protein] which affects the abundance of Testosterone (PMID 22615892)
- 2-chloro-5-nitrobenzanilide inhibits the reaction [Diethylstilbestrol results in increased expression of PPARG protein] (PMID 22710028)
- Fulvestrant inhibits the reaction [Diethylstilbestrol results in increased activity of PPARG protein] (PMID 22710028)
- [Troglitazone co-treated with Diethylstilbestrol] results in increased expression of PPARG protein (PMID 22710028)
- Fulvestrant inhibits the reaction [Diethylstilbestrol results in increased expression of RNF4 mRNA] (PMID 14749358)
- 2-chloro-5-nitrobenzanilide inhibits the reaction [Diethylstilbestrol results in increased expression of SREBF1 protein] (PMID 22710028)
- [Diethylstilbestrol co-treated with sodium arsenite] results in increased expression of TFF1 mRNA (PMID 16452187)
- [Diethylstilbestrol co-treated with sodium arsenite] results in increased expression of TFF1 protein (PMID 16452187)
- [sodium arsenite co-treated with Diethylstilbestrol] results in increased expression of TFF3 mRNA (PMID 19665456)
- TRP53 affects the susceptibility to Diethylstilbestrol (PMID 15545218)
- Fulvestrant inhibits the reaction [Diethylstilbestrol results in increased expression of WNT4 mRNA] (PMID 22445810)
- WNT5A protein affects the reaction [Diethylstilbestrol results in decreased expression of WNT7A mRNA] (PMID 15073149)
- WNT7A gene mutant form results in increased susceptibility to Diethylstilbestrol (PMID 15070830)
- XPC protein results in decreased susceptibility to Diethylstilbestrol (PMID 23153559)

Effects on cell and tissue processes:
- Diethylstilbestrol results in decreased apoptotic process, in Uterus, Epithelial Cells (PMID 17901126)
- Diethylstilbestrol results in increased apoptotic process, in Thymocytes (PMID 11000096)
- NAIP2 affects the reaction [Diethylstilbestrol results in decreased apoptotic process], in Uterus, Epithelial Cells (PMID 17901126)
- Diethylstilbestrol results in decreased ATP biosynthetic process, in 3T3-L1 Cells (PMID 28849599)
- Diethylstilbestrol results in increased autophagy, in Thymus Gland, Thymocytes (PMID 30153466)
- BCL2 inhibits the reaction [Diethylstilbestrol results in decreased cell cycle], in Thymocytes (PMID 11000096)
- Diethylstilbestrol results in decreased cell cycle, in Thymocytes (PMID 11000096)
- Diethylstilbestrol affects cell differentiation, in Trophoblasts, Stem Cells (PMID 11297507)
- Diethylstilbestrol results in decreased cell growth, in Embryoid Bodies (PMID 36277366)
- Diethylstilbestrol results in decreased cellular metabolic process, in Embryonic Stem Cells, Cell Line (PMID 36277366)
- Diethylstilbestrol results in decreased cellular metabolic process, in 3T3 Cells (PMID 36277366)
- Diethylstilbestrol results in decreased cellular metabolic process, in Embryoid Bodies (PMID 36277366)
- Diethylstilbestrol results in decreased cellular respiration, in 3T3-L1 Cells, Mitochondria (PMID 28849599)
- Diethylstilbestrol results in increased cellular response to DNA damage stimulus, in Spermatogonia, Stem Cells (PMID 28315349)
- Quercetin inhibits the reaction [Diethylstilbestrol results in increased cellular response to DNA damage stimulus], in Spermatogonia, Stem Cells (PMID 28315349)
- Diethylstilbestrol results in decreased collagen fibril organization, in Ovary (PMID 20163289)
- Diethylstilbestrol affects developmental process involved in reproduction (PMID 37471692)
- Diethylstilbestrol results in decreased embryonic morphogenesis, in Embryoid Bodies, Cells, Cultured (PMID 26385866)
- Diethylstilbestrol results in decreased embryonic morphogenesis, in Embryonal Carcinoma Stem Cells, Embryoid Bodies (PMID 29990529)
- Diethylstilbestrol affects embryonic placenta morphogenesis, in Embryo, Mammalian, Placenta (PMID 22733484)
- Diethylstilbestrol results in decreased epithelial structure maintenance, in Epididymis (PMID 29699156)
- Diethylstilbestrol results in decreased estrogen biosynthetic process, in Serum (PMID 28970132)
- Diethylstilbestrol results in decreased female pregnancy (PMID 37471692)
- [Diethylstilbestrol inhibits the reaction [EGF protein results in increased positive regulation of meiotic cell cycle process involved in oocyte maturation]] which results in increased meiotic anaphase I, in Ovarian Follicle, Oocytes (PMID 29458137)
- Diethylstilbestrol inhibits the reaction [[EGF protein results in increased positive regulation of meiotic cell cycle process involved in oocyte maturation] which results in increased meiotic metaphase II], in Ovarian Follicle, Oocytes (PMID 29458137)
- Diethylstilbestrol results in increased negative regulation of cell population proliferation, in Embryoid Bodies, Cells, Cultured (PMID 26385866)
- Diethylstilbestrol results in increased negative regulation of cell population proliferation, in Embryonal Carcinoma Stem Cells, Embryoid Bodies (PMID 29990529)
- Diethylstilbestrol results in increased negative regulation of organ growth, in Epididymis (PMID 29699156)
- Diethylstilbestrol results in decreased positive regulation of fat cell differentiation, in 3T3-L1 Cells (PMID 26944108)
- Diethylstilbestrol results in increased positive regulation of intracellular estrogen receptor signaling pathway, in Uterus (PMID 25575267)
- Diethylstilbestrol inhibits the reaction [EGF protein results in increased positive regulation of meiotic cell cycle process involved in oocyte maturation], in Ovarian Follicle, Oocytes (PMID 29458137)
- Diethylstilbestrol results in increased positive regulation of mitochondrial transcription, in Epididymis (PMID 29699156)
- Diethylstilbestrol results in increased positive regulation of mitotic cell cycle DNA replication, in Endometrium, Epithelium (PMID 25575267)
- Diethylstilbestrol results in increased progesterone biosynthetic process, in Serum (PMID 28970132)
- [Diethylstilbestrol results in decreased activity of CFTR protein] which results in decreased regulation of monoatomic ion transmembrane transporter activity, in Fibroblasts, Cell Line (PMID 10991979)
- Diethylstilbestrol affects reproductive structure development, in Urogenital System (PMID 37471692)
- Diethylstilbestrol affects seminiferous tubule development, in Seminiferous Tubules (PMID 33173981)
- Diethylstilbestrol results in decreased sexual reproduction (PMID 37471692)
- Diethylstilbestrol results in decreased spermatogenesis, in Testis (PMID 20163289)
- Diethylstilbestrol results in decreased stem cell differentiation, in Embryo, Mammalian, Stem Cells (PMID 31119342)
- Fulvestrant inhibits the reaction [Diethylstilbestrol results in decreased stem cell differentiation], in Embryo, Mammalian, Stem Cells (PMID 31119342)
- Diethylstilbestrol results in increased superoxide anion generation, in Spermatogonia, Stem Cells (PMID 28315349)
- Quercetin inhibits the reaction [Diethylstilbestrol results in increased superoxide anion generation], in Spermatogonia, Stem Cells (PMID 28315349)
- Diethylstilbestrol results in decreased superoxide dismutase activity, in Serum (PMID 33173981)
- Diethylstilbestrol results in increased triglyceride biosynthetic process, in 3T3 Cells (PMID 25111128)
- Diethylstilbestrol results in increased uterine epithelium development, in Endometrium, Epithelium (PMID 25575267)
- Diethylstilbestrol affects vagina development, in Vagina (PMID 33476676)
